Reaction: 3,4-dimethoxybenzaldehyde (MNXM2607) + 1-(3,4-dimethylphenyl)ethane-1,2-diol (MNXM32445) + 4 H2O (WATER) = 1,2-bis-(3,4-dimethoxyphenyl)propane-1,3-diol (MNXM4936) + H2O2 (MNXM732620)
Not balanced or not checked.
Compounds:
- 3,4-dimethoxybenzaldehyde (MNXM2607; chebi:17098), C9H10O3, charge 0, SMILES COC1=C(OC)C=C(C=O)C=C1
- 1-(3,4-dimethylphenyl)ethane-1,2-diol (MNXM32445; metacycM:1-34-DIMETHYLPHENYLETHANE-12-DIOL), C10H14O2, charge 0, SMILES CC1=CC=C(C(O)CO)C=C1C
- H2O (WATER; mnx:WATER), H2O, charge 0, SMILES [H]O[H]
- 1,2-bis-(3,4-dimethoxyphenyl)propane-1,3-diol (MNXM4936; chebi:27670), C19H24O6, charge 0, SMILES COC1=C(OC)C=C(C(O)C(CO)C2=CC(OC)=C(OC)C=C2)C=C1
- H2O2 (MNXM732620; chebi:16240), H2O2, charge 0, SMILES [H]OO[H]

The same reaction in each source database:
- ModelSEED: H2O2 + 1,2-Bis(3,4-dimethoxyphenyl)propane-1,3-diol = 4 H2O + Veratraldehyde + 1-(3,4-Dimethylphenyl)ethane-1,2-diol

Names: Diarylpropane:oxygen,hydrogen-peroxide oxidoreductase; (C-C-bond-cleaving); lignin peroxidase
EC numbers: 1.11.1.14 (lignin peroxidase)
Source identifiers: ModelSEED rxn03083
MetaNetX MNXR134444
